Relations of Homo sapiens LRRC61 in Comparative Toxicogenomics Database, through Pathway Commons
Gene-to-gene relations here were derived automatically, often by joining two papers through a shared chemical. They need not mean that one gene acts on the other.

LRRC61 has its expression controlled by PPARA [PMID 19710929].
LRRC61 is affected by (-)-epigallocatechin 3-gallate [PMID 22079256]; Arsenic [PMID 25304211]; Resveratrol [PMID 23557933]; benzo[a]pyrene [PMID 27901495]; copper(II) sulfate [PMID 19549813]; cyclosporin A [PMID 25562108]; mercury dichloride [PMID 27188386]; paracetamol [PMID 29067470, 33387578]; pirinixic acid [PMID 19710929]; potassium chromate [PMID 22079256]; urethane [PMID 28818685].